An enzyme class
Reactions measured:
- ATP + 4-Amino-5-hydroxymethyl-2-methylpyrimidine <-> ADP + 4-Amino-2-methyl-5-phosphomethylpyrimidine

EC 2.7.1.49, hydroxymethylpyrimidine kinase (SABIO-RK enzyme)
Other names: ATP:4-amino-5-hydroxymethyl-2-methylpyrimidine 5-phosphotransferase; hydroxymethylpyrimidine kinase (phosphorylating)
Class: Transferases > Transferring phosphorous-containing groups > Phosphotransferases with an alcohol group as acceptor